Coenzyme F420 biosynthesis in Methanosarcina acetivorans (strain ATCC 35395 / DSM 2834 / JCM 12185 / C2A)

Class: Cofactor biosynthesis

Member: 2-phospho-L-lactate guanylyltransferase, gene cofC (MA_1488), UniProt Q8TQQ2, EC 2.7.7.68
  (2S)-2-phospholactate + GTP + H(+) = (2S)-lactyl-2-diphospho-5'-guanosine + diphosphate [RHEA:63424]
  Function: Guanylyltransferase that catalyzes the activation of (2S)-2-phospholactate (2-PL) as (2S)-lactyl-2-diphospho-5'-guanosine, via the condensation of 2-PL with GTP. It is involved in the biosynthesis of coenzyme F420, a hydride carrier cofactor.
  Evidence for the pathway: by sequence model
Member: 2-phospho-L-lactate transferase, gene cofD (MA_0714), UniProt Q8TST1, EC 2.7.8.28
  (2S)-lactyl-2-diphospho-5'-guanosine + 7,8-didemethyl-8-hydroxy-5-deazariboflavin = oxidized coenzyme F420-0 + GMP + H(+) [RHEA:63444]
  Cofactors: Mg(2+)
  Function: Catalyzes the transfer of the 2-phospholactate moiety from (2S)-lactyl-2-diphospho-5'-guanosine to 7,8-didemethyl-8-hydroxy-5-deazariboflavin (FO) with the formation of oxidized coenzyme F420-0 and GMP.
  Evidence for the pathway: by sequence model
Member: Coenzyme F420:L-glutamate ligase, gene cofE (MA_0135), UniProt Q8TUD3, EC 6.3.2.31, 6.3.2.34
  oxidized coenzyme F420-0 + GTP + L-glutamate = oxidized coenzyme F420-1 + GDP + phosphate + H(+) [RHEA:30555]
  oxidized coenzyme F420-1 + GTP + L-glutamate = oxidized coenzyme F420-2 + GDP + phosphate + H(+) [RHEA:30523]
  Cofactors: Mg(2+), Mn(2+), K(+)
  Evidence for the pathway: by sequence model
